Pathway figure: Cinnamomum migao H.W. Li Ethanol-Water Extract Suppresses IL-6 Production in Cardiac Fibroblasts: Mechanisms Elucidated via UPLC-Q-TOF-MS, Network Pharmacology, and Experimental Assays
Paper: Cinnamomum migao H.W. Li Ethanol-Water Extract Suppresses IL-6 Production in Cardiac Fibroblasts: Mechanisms Elucidated via UPLC-Q-TOF-MS, Network Pharmacology, and Experimental Assays. Yuxin Lu, et al. Curr Issues Mol Biol. 2025 Oct;47(10). PMC12563024, F11
Candidate Homo sapiens genes, from OCR of the figure and alias matching: JUN, ADRB2, MAPK10, MAPK9, MAPK8, MAP2K4, MAP2K7, IL6

Caption: The schematic diagram illustrates the molecular mechanism through which MG suppresses IL-6 production in cardiac fibroblasts (CFs): in the isoproterenol (ISO)-induced CFs transdifferentiation model, MG-EWE and its active components Laurolitsine and Hecogenin can inhibit the abnormal activation of the ADRB2/JNK/c-Jun signaling pathway. When ISO binds to the ADRB2 receptor on the cell membrane surface of CFs, it initiates a downstream signaling cascade. Activation of this receptor leads to the phosphorylation of key signaling molecules, including JNK1/2/3 and c-Jun, thereby activating the JNK/c-Jun signaling pathway. The activated JNK1/2/3 translocates from the cytoplasm to the nucleus and further phosphorylates the transcription factor c-Jun within the nucleus, enhancing its transcriptional activity. This ultimately promotes the transcription of the IL-6 gene and increases its protein expression. Laurolitsine functions by inhibiting the activation of ADRB2 on the CFs cell membrane surface, while Hecogenin inhibits the phosphorylation of JNK, thereby blocking the subsequent phosphorylation of c-Jun. Together, these actions result in the joint inhibition of IL-6 production
